Data on one enzyme class from the literature (BRENDA) (part 1 of 3)
Reaction: xylitol + NAD(P)+ = D-xylose + NAD(P)H + H+

Neuhauser, W.; Haltrich, D.; Kulbe, K.D.; Nidetzky, B. NAD(P)H-dependent aldose reductase from the xylose-assimilating yeast Candida tenuis (1997), Biochem. J., 326, 683-692.
Organisms: Yamadazyma tenuis
Natural substrates and products: D-xylose + NADPH + H+ -> xylitol + NADP+
Substrates and products: D-erythrose + NADPH + H+ -> erythritol + NADP+ (catalytic efficiency is 100fold higher than the catalytic efficiency for D-xylose); D-glucosone + NADPH + H+ -> D-fructose + NADP+ (catalytic efficiency is 22fold higher than the catalytic efficiency for D-xylose); D-xylose + NADH + H+ <=> xylitol + NAD+; D-xylose + NADPH + H+ <=> xylitol + NADP+ (catalytic efficiency (kcat/Km) in D-xylose reduction at pH 7 is more than 60fold higher than that in xylitol oxidation. The enzyme prefers NADPH approximately 2fold to NADH); DL-glyceraldehyde + NADPH + H+ -> glycerol + NADP+ (catalytic efficiency is 37fold higher than the catalytic efficiency for D-xylose); L-arabinose + NADPH + H+ -> L-arabinitol + NADP+ (catalytic efficiency is 2fold higher than the catalytic efficiency for D-xylose); methylglyoxal + NADPH + H+ -> ? (catalytic efficiency is 20fold higher than the catalytic efficiency for D-xylose); prefers glyceraldehyde, D-erythrose and even some aliphatic and aromatic aldehydes to the pentose sugars D-xylose and L-arabinose. Aldosones such as D-glucosone or D-xylosone are good substrates, whereas the corresponding 2-deoxy-aldose sugars are reduced at hardly detectable rates; phenylglyoxal + NADPH + H+ -> ? (catalytic efficiency is 17fold higher than the catalytic efficiency for D-xylose); pyridine-2-aldehyde + NADPH + H+ -> ? (catalytic efficiency is 7fold higher than the catalytic efficiency for D-xylose); valeraldehyde + NADPH + H+ -> ? (catalytic efficiency is 13fold higher than the catalytic efficiency for D-xylose); xylosone + NADPH + H+ -> ? (catalytic efficiency is 20fold higher than the catalytic efficiency for D-xylose)
Cofactors: NADH (prefers NADPH approximately 2fold to NADH, largely due to better apparent binding of the phosphorylated form of the coenzyme); NADPH (prefers NADPH approximately 2fold to NADH, largely due to better apparent binding of the phosphorylated form of the coenzyme)
Metals and ions: no effect: Na+, K+, NH4+, Mg2+, Ca2+ and Co2+ in the form of the chloride salt in 50 mM Tris, pH 7.0, as well the anions PO43-, SO32-, NO3-, CO32-, citrate and tetraborate in the form of the sodium salt in 50 mM phosphate buffer, pH 7.0
Activators (+): bovine serum albumin (0.1% (w/v), 10-15% activation); Triton X-100 (0.1% (w/v), 10-15% activation); Tween-20 (0.1% (w/v), 10-15% activation); Tween-80 (0.1% (w/v), 10-15% activation)
Inhibitors (-): AMP (2 mM, completely abolishes D-xylose reduction); ATP (2 mM, completely abolishes D-xylose reduction, competitive); cholic acid (0.1% (w/v), 30% inhibition); deoxycholic acid (0.1% (w/v), 30% inhibition); dithiothreitol (1 mM, 40% inhibition); EDTA (1 mM, 30% inhibition); Mn2+ (25 mM, 95% inhibition); no inhibition by NAD+. No effect: Na+, K+, NH4+, Mg2+, Ca2+ and Co2+ in the form of the chloride salt in 50 mM Tris, pH 7.0, as well the anions Cl-, PO43-, SO32-, NO3-, CO32-, citrate and tetraborate in the form of the sodium salt in 50 mM phosphate buffer, pH 7.0. Glucose 6-phosphate, fructose 6-phosphate, fructose 1,6-bisphosphate, 6-phosphogluconate, phosphoenolpyruvate, oxaloacetate (5 mM each) have no effect; NADP+ (2 mM completely abolishes D-xylose reduction. Potent competitive inhibitor, inhibits both the NADH-dependent and the NADPH-dependent activity); pyridoxal 5'-phosphate (gradual inactivation. NADH, ATP or 2'-AMP protects. No protection by D-xylose); Zn2+ (25 mM, 95% inhibition)
Ki: 0.0015 mM for NADP+ (pH 7, 25°C, variable substrate: NADH); 0.0239 mM for ATP (pH 7, 25°C, variable substrate: NADH)
KM: 0.0048 mM for NADPH (pH 7, 25°C); 0.0266 mM for NADP+ (pH 7, 25°C); 0.0587 mM for NAD+ (pH 7, 25°C); 0.254 mM for NADH (pH 7, 25°C); 72 mM for D-xylose (pH 7, 25°C, cosubstrate: NADPH); 87 mM for D-xylose (pH 7, 25°C, cosubstrate: NADH); 257 mM for xylitol (pH 7, 25°C)
kcat: 0.82 s-1 for NADP+ (pH 7, 25°C); 0.87 s-1 for xylitol (pH 7, 25°C); 0.89 s-1 for NAD+ (pH 7, 25°C); 18.1 s-1 for NADH (pH 7, 25°C); 18.2 s-1 for D-xylose (pH 7, 25°C, cosubstrate: NADH); 21.5 s-1 for D-xylose (pH 7, 25°C, cosubstrate: NADPH); 21.9 s-1 for NADPH (pH 7, 25°C)
kcat/KM: 0.0034 mM-1 s-1 for xylitol (pH 7, 25°C); 0.21 mM-1 s-1 for D-xylose (pH 7, 25°C, cosubstrate: NADH); 0.296 mM-1 s-1 for D-xylose (pH 7, 25°C, cosubstrate: NADPH); 15.2 mM-1 s-1 for NAD+ (pH 7, 25°C); 30.9 mM-1 s-1 for NADP+ (pH 7, 25°C); 713 mM-1 s-1 for NADH (pH 7, 25°C); 4610 mM-1 s-1 for NADPH (pH 7, 25°C)
Specific activity: 20.64 µmol/min/mg
Source tissue: culture condition:D-xylose-grown cell
Subunits: monomer (1 * 43000, SDS-PAGE)
Molecular weight: 43000 Da (1 * 43000, SDS-PAGE); 48000 Da (gel filtration)
pH optimum: 6 (xylose reduction); 8.9 (xylitol oxidation)
pH range: 4.5-7.5 (pH 4.5: about 55% of maximal activity, pH 7.5: about 50% of maximal activity)
Temperature optimum: 50 °C
Temperature range: 25-40 °C (activity increases linearly from 25°C to 50°C)
pI: 4.7 (isoelectric focusing)
pH stability: 5-8 (below pH 5 and above pH 8.0 the enzyme is inactivated within 3-6 days)
Thermal stability: non-ionic detergents and bovine serum albumin stabilize the enzyme to a significant extent during long-term incubation at 25°C, 30°C or 38°C; 25 °C (half-life: more than 2 months); 30-35 °C (48 h, stability starts to decrease above 30-35°C)
Stability: stable enzyme at 25°C in phosphate and Tris buffer of various ionic strengths between pH 6.0 and 7.0
Storage: -20°C, pure enzyme preparation is stable for more than 4 months; 4°C, pure enzyme preparation is stable for more than 4 months
Oxidation stability: the enzyme undergoes thiol oxidation during storage or purification

Woodyer, R.; Simurdiak, M.; van der Donk, W.A.; Zhao, H. Heterologous expression, purification, and characterization of a highly active xylose reductase from Neurospora crassa (2005), Appl. Environ. Microbiol., 71, 1642-1647.
Organisms: Neurospora crassa
Substrates and products: D-galactose + NADPH + H+ -> ? (catalytic efficiency is 9.1% of the catalytic efficiency for D-xylose); D-glucose + NADPH + H+ -> ? (catalytic efficiency is 3.3% of the catalytic efficiency for D-xylose); D-ribose + NADPH + H+ -> ? (catalytic efficiency is 41% of the catalytic efficiency for D-xylose); D-xylose + NADH + H+ -> xylitol + NAD+ (catalytic efficiency for NADPH is more than 100fold higher than the catalytic efficiency for NADH); D-xylose + NADPH + H+ -> xylitol + NADP+ (catalytic efficiency for NADPH is more than 100fold higher than the catalytic efficiency for NADH); L-arabinose + NADPH + H+ -> L-arabinitol + NADP+ (catalytic efficiency is 41% of the catalytic efficiency for D-xylose)
Cofactors: NADH (catalytic efficiency for NADPH is more than 100fold higher than the catalytic efficiency for NADH); NADPH (catalytic efficiency for NADPH is more than 100fold higher than the catalytic efficiency for NADH)
Metals and ions: no effect: 1 mM CuSO4
Activators (+): bovine serum albumin (1 mg/ml, 30% activation); EDTA (1 mM, 5% activation)
Inhibitors (-): no effect 0.1% w/v sodium azide; NaCl (50 mM, 25% inhibition); sodium phosphite (200 mM, 37% inhibition)
KM: 0.0018 mM for NADPH (pH 6.3, 25°C); 0.016 mM for NADH (pH 6.3, 25°C); 34 mM for D-xylose (pH 6.3, 25°C, cosubstrate: NADPH); 37 mM for D-xylose (pH 6.3, 25°C, cosubstrate: NADH); 40 mM for L-arabinose (pH 6.3, 25°C); 70 mM for D-ribose (pH 6.3, 25°C); 180 mM for D-galactose (pH 6.3, 25°C); 360 mM for D-glucose (pH 6.3, 25°C)
kcat: 310 s-1 for NADH (pH 6.3, 25°C); 310 s-1 for D-xylose (pH 6.3, 25°C, cosubstrate: NADH); 1320 s-1 for D-glucose (pH 6.3, 25°C); 1800 s-1 for D-galactose (pH 6.3, 25°C); 1800 s-1 for L-arabinose (pH 6.3, 25°C); 3120 s-1 for D-ribose (pH 6.3, 25°C); 3600 s-1 for NADPH (pH 6.3, 25°C); 3600 s-1 for D-xylose (pH 6.3, 25°C, cosubstrate: NADPH)
kcat/KM: 0.05 mM-1 s-1 for D-glucose (pH 6.3, 25°C); 0.16 mM-1 s-1 for D-galactose (pH 6.3, 25°C); 0.75 mM-1 s-1 for L-arabinose (pH 6.3, 25°C); 0.75 mM-1 s-1 for D-ribose (pH 6.3, 25°C); 1.8 mM-1 s-1 for D-xylose (pH 6.3, 25°C, cosubstrate: NADPH); 33.3 mM-1 s-1 for NADPH (pH 6.3, 25°C)
Subunits: dimer (2 * 38400, SDS-PAGE)
Molecular weight: 38400 Da (2 * 38400, SDS-PAGE); 53000 Da (gel filtration)
pH optimum: 5.5
pH range: 4-7 (pH 4.0: about 40% of maximal activity, pH 7.0: about 50% of maximal activity)
Temperature optimum: 45-55 °C
Temperature range: 25-65 °C (25°C: about 55% of maximal activity, 65°C: about 65% of maximal activity)
Thermal stability: 21 °C (at room temperature stable for more than 1 month); 40 °C (half-life: 94 min)
Storage: 4°C, stable for several months
Cloning: expression in Escherichia coli as a His6-tagged fusion protein in high yield
Application: synthesis (this enzyme is one of the most active xylose reductases and may be used for the in vitro production of xylitol)

Sasaki, M.; Jojima, T.; Inui, M.; Yukawa, H. Xylitol production by recombinant Corynebacterium glutamicum under oxygen deprivation (2009), Appl. Microbiol. Biotechnol., 86, 1057-1066.
Organisms: Yamadazyma tenuis
Substrates and products: D-xylose + NADH + H+ -> xylitol + NAD+ (dual (NADH and NADPH) coenzyme specificity); D-xylose + NADPH + H+ -> xylitol + NADP+ (dual (NADH and NADPH) coenzyme specificity)
Cofactors: NADH (dual (NADH and NADPH) coenzyme specificity); NADPH (dual (NADH and NADPH) coenzyme specificity)
Cloning: expression of single-site mutant xylose reductase from Candida tenuis (CtXR (K274R)) results in recombinant Corynebacterium glutamicum strain CtXR4 that produces 26.5 g/l xylitol at 3.1 g/l*h. To eliminate possible formation of toxic intracellular xylitol phosphate, genes encoding xylulokinase (XylB) and phosphoenolpyruvate-dependent fructose phosphotransferase (PTSfru) are disrupted to yield strain CtXR7

Verduyn, C.; van Kleef, R.; Frank, J.; Schreuder, H.; van Dijken, J.P.; Scheffers, W.A. Properties of the NAD(P)H-dependent xylose reductase from the xylose-fermenting yeast Pichia stipitis (1985), Biochem. J., 226, 669-677.
Organisms: Scheffersomyces stipitis
Natural substrates and products: D-xylose + NADPH + H+ -> xylitol + NADP+ (whereas in most bacteria metabolism of D-xylose proceeds via direct isomerization to D-xylulose, catalysed by xylose isomerase (EC 5.3.1.5), in yeasts this conversion is catalysed by the sequential action of two oxidoreductases: xylose reductase and xylitol dehydrogenase (EC 1.1.1.9))
Substrates and products: D-galactose + NADH + H+ -> ?; D-galactose + NADPH + H+ -> ?; D-glucose + NADH + H+ -> ?; D-glucose + NADPH + H+ -> ?; D-ribose + NADH + H+ -> ?; D-ribose + NADPH + H+ -> ?; D-xylose + NADH + H+ <=> xylitol + NAD+ (active with both NADPH and NADH as coenzyme. The activity with NADH is approximately 70% of that with NADPH for the various aldose substrates. Rate of xylitol oxidation is 4% of the rate of D-xylose reduction. At pH 6.0 polyol oxidation is not observed, but between pH 8 and 9 the enzyme oxidizes the polyol); D-xylose + NADPH + H+ <=> xylitol + NADP+ (active with both NADPH and NADH as coenzyme. The activity with NADH is approximately 70% of that with NADPH for the various aldose substrates. Rate of xylitol oxidation is 5% of the rate of D-xylose reduction. At pH 6.0 polyol oxidation is not observed, but between pH 8 and 9 the enzyme oxidizes the polyol); DL-glyceraldehyde + NADH + H+ <=> glycerol + NAD+ (low activity in direction of glycerol oxidation. At pH 6.0 polyol oxidation is not observed, but between pH 8 and 9 the enzyme oxidizes the polyol); DL-glyceraldehyde + NADPH + H+ <=> glycerol + NADP+ (low activity in direction of glycerol oxidation. At pH 6.0 polyol oxidation is not observed, but between pH 8 and 9 the enzyme oxidizes the polyol); L-arabinose + NADH + H+ <=> arabinitol + NAD+ (low activity in direction of arabinitol oxidation. At pH 6.0 polyol oxidation is not observed, but between pH 8 and 9 the enzyme oxidizes the polyol); L-arabinose + NADPH + H+ <=> arabinitol + NADP+ (low activity in direction of arabinitol oxidation. At pH 6.0 polyol oxidation is not observed, but between pH 8 and 9 the enzyme oxidizes the polyol)
Cofactors: NADH (active with both NADPH and NADH as coenzyme. The activity with NADH is approximately 70% of that with NADPH for the various aldose substrates. The ratio of activities with NADH and NADPH is approximately constant between pH 5 and 8); NADPH (active with both NADPH and NADH as coenzyme. The activity with NADH is approximately 70% of that with NADPH for the various aldose substrates. The ratio of activities with NADH and NADPH is approximately constant between pH 5 and 8)
Metals and ions: no requirement for divalent cation is observed
Inhibitors (-): dithiothreitol (1 mM, 25% inhibition); Hg2+ (0.001 mM, 2 min, complete inhibition); no effect by 5 mM EDTA, 500 mM sulfate, 5 mM 2-mercaptoethanol; NAD+ (strong inhibition with the NADH-linked reaction, no inhibition of NADPH-linked reaction. NAD+ is a non-competitive inhibitor with respect to xylose and a competitive inhibitor with respect to NADH); NADP+ (potent inhibitor of both the NADPH- and NADH-linked xylose reduction. Competition with NADPH and non-competitive inhibition with xylose in the NADPH-linked xylose reduction); p-chloromercuribenzoate (0.001 mM, 2 min, complete inhibition)
Ki: 0.006 mM for NADP+ (concentration of NADH varied); 0.03 mM for NADP+ (concentration of NADPH varied); 0.13 mM for NAD+ (concentration of NADH varied); 0.17 mM for NADP+ (concentration of D-xylose varied); 0.65 mM for NAD+ (concentration of D-xylose varied)
KM: 0.0091 mM for NADPH; 0.021 mM for NADH; 42 mM for D-xylose (cofactor: NADH); 42 mM for D-xylose (cofactor: NADPH)
Specific activity: 16.7 µmol/min/mg (NADH-dependent activity); 23.2 µmol/min/mg (NADPH-dependent activity)
Subunits: dimer (2 * 34000, SDS-PAGE)
Molecular weight: 34000 Da (2 * 34000, SDS-PAGE); 63000-65000 Da (gel filtration)
pH optimum: 6 (NADH- and NADPH-dependent activity)
pH range: 5-8 (the ratio of activities with NADH and NADPH is approximately constant between pH 5 and 8)

Häcker, B.; Habenicht, A.; Kiess, M.; Mattes, R. Xylose utilisation: cloning and characterisation of the xylose reductase from Candida tenuis (1999), Biol. Chem., 380, 1395-1403.
Organisms: Yamadazyma tenuis, Yamadazyma tenuis CBS 4435
Natural substrates and products: D-xylose + NADPH + H+ -> xylitol + NADP+ (xylose reductases catalyse the initial reaction in the xylose utilisation pathway, the NAD(P)H dependent reduction of xylose to xylitol) [Yamadazyma tenuis, Yamadazyma tenuis CBS 4435]
Substrates and products: D-xylose + NADH + H+ -> xylitol + NAD+ [Yamadazyma tenuis, Yamadazyma tenuis CBS 4435]; D-xylose + NADPH + H+ -> xylitol + NADP+ [Yamadazyma tenuis, Yamadazyma tenuis CBS 4435]
KM: 90.44 mM for D-xylose (pH 6.0, 25°C, cosubstrate: NADH) [Yamadazyma tenuis]
kcat: 18.11 s-1 for D-xylose (pH 6.0, 25°C, cosubstrate: NADH) [Yamadazyma tenuis]
kcat/KM: 0.2 mM-1 s-1 for D-xylose (pH 6.0, 25°C, cosubstrate: NADH) [Yamadazyma tenuis]
Cloning: expression in Escherichia coli [Yamadazyma tenuis]
Renaturation: denaturation buffers of either pH 6.0 or 8.0, containing urea in concentrations of 2, 4, 6, and 8 M, are used and analysed in SDS-PAGE. Optimal solvation of the XylR giving the lowest background of Escherichia coli proteins is performed with 4 M urea at pH 8.0. For renaturation, a set of buffers containing 0, 0.1, 0.5, 1 and 1.5 mM glutathione (red:ox = 1:1) at pH values of 5.0, 6.0, 7.0, and 8.0 are tested. Refolding occurrs at 8°C and its progress is analysed by assaying the volumetric activity in the respective buffers. Best renaturation results are obtained in a 20 mM Tris/HCl buffer at pH 7.0 without glutathione. After 4 days about 70% of the activity of the XylR is recovered. Buffers at pH 8.0 work slightly less efficient compared to that of pH 7.0. At pH 5.0 and 6.0 refolding is drastically reduced. Increasing concentrations of glutathione do not improve renaturation [Yamadazyma tenuis]
Application: synthesis (production of xylitol) [Yamadazyma tenuis]

Bengtsson, O.; Hahn-Hägerdal, B.; Gorwa-Grauslund, M.F. Xylose reductase from Pichia stipitis with altered coenzyme preference improves ethanolic xylose fermentation by recombinant Saccharomyces cerevisiae (2009), Biotechnol. Biofuels, 2, 904-912.
Organisms: Scheffersomyces stipitis
Substrates and products: D-xylose + NADH + H+ -> xylitol + NAD+; D-xylose + NADPH + H+ -> xylitol + NADP+
Cofactors: NADH (wild-type enzyme prefers NADPH as cofactor. K270M mutation results in a significant increase in the Km values for both NADPH and NADH. K270R mutation increases the Km value for NADPH 25fold, while the Km for NADH only increases two-fold); NADPH (wild-type enzyme prefers NADPH as cofactor. K270M mutation results in a significant increase in the Km values for both NADPH and NADH. K270R mutation increases the Km value for NADPH 25fold, while the Km for NADH only increases two-fold)
KM: KM-values determined with crude extracts of native enzyme, mutant enzyme K270M and mutant enzyme K270R
Variants: K270M (mutation results in a significant increase in the Km values for both NADPH and NADH. The kinetic parameters for the NADH-linked reaction catalyzed by the K270M mutant could not even be determined since this mutant could not be saturated with NADH); K270R (mutation increases the Km value for NADPH 25fold, while the Km for NADH only increased two-fold)
Cloning: the cofactor preference of Pichia stipitis xylose reductase is altered by site-directed mutagenesis. When the K270R xylose reductase is combined with a metabolic engineering strategy that ensures high xylose utilization capabilities, a recombinant Saccharomyces cerevisiae strain is created that provides a unique combination of high xylose consumption rate, high ethanol yield and low xylitol yield during ethanolic xylose fermentation
Application: synthesis (the cofactor preference of Pichia stipitis xylose reductase is altered by site-directed mutagenesis. When the K270R xylose reductase is combined with a metabolic engineering strategy that ensures high xylose utilization capabilities, a recombinant Saccharomyces cerevisiae strain is created that provides a unique combination of high xylose consumption rate, high ethanol yield and low xylitol yield during ethanolic xylose fermentation)

Fernandes, S.; Tuohy, M.G.; Murray, P.G. Xylose reductase from the thermophilic fungus Talaromyces emersonii: cloning and heterologous expression of the native gene (Texr) and a double mutant (TexrK271R + N273D) with altered coenzyme specificity (2009), J. Biosci., 34, 881-890.
Organisms: Rasamsonia emersonii
Natural substrates and products: D-xylose + NADPH + H+ -> xylitol + NADP+ (expression of Texr is inducible by the same carbon sources responsible for the induction of genes encoding enzymes relevant to lignocellulose hydrolysis, suggesting a coordinated expression of intracellular and extracellular enzymes relevant to hydrolysis and metabolism of pentose sugars in Talaromyces emersonii in adaptation to its natural habitat. This indicates a potential advantage in survival and response to a nutrient-poor environment)
Substrates and products: D-xylose + NADH + H+ -> xylitol + NAD+; D-xylose + NADH + H+ -> xylitol + NAD+ (wild-type TeXR shows dual coenzyme specificity but is preferentially NADPH-dependent, with affinity for NADPH being 1.1fold higher than NADH and catalytic efficiency (kcat/Km) 24.5fold higher with NADPH as coenzyme. Affinity for xylose is 3.6fold higher with NADPH as coenzyme); D-xylose + NADPH + H+ -> xylitol + NADP+; D-xylose + NADPH + H+ -> xylitol + NADP+ (wild-type TeXR shows dual coenzyme specificity but is preferentially NADPH-dependent, with affinity for NADPH being 1.1fold higher than NADH and catalytic efficiency (kcat/Km) 24.5fold higher with NADPH as coenzyme. Affinity for xylose is 3.6fold higher with NADPH as coenzyme)
Cofactors: NADH (catalytic efficiency is 24.5fold higher with NADPH as coenzyme than with NADH); NADPH (wild-type TeXR shows dual coenzyme specificity but is preferentially NADPH-dependent, with affinity for NADPH being 1.1fold higher than NADH and catalytic efficiency (kcat/Km) 24.5fold higher with NADPH as coenzyme. Affinity for xylose is 3.6fold higher with NADPH as coenzyme. K271R/N273D double mutant displays an altered coenzyme preference with a 16fold improvement in NADH utilization relative to the wild type); NADPH (catalytic efficiency is 24.5fold higher with NADPH as coenzyme than with NADH. Affinity for xylose is 3.6fold higher with NADPH as coenzyme)
KM: 0.244 mM for NADPH (pH 6.5, 37°C, wild-type enzyme); 0.244 mM for NADPH (wild-type, pH 6.5, 37°C); 0.263 mM for NADH (pH 6.5, 37°C, wild-type enzyme); 0.263 mM for NADH (wild-type, pH 6.5, 37°C); 0.3 mM for NADH (pH 6.5, 37°C, mutant enzyme K271R/N273D); 0.3 mM for NADH (mutant K271R/N273, pH 6.5, 37°C); 0.747 mM for NADPH (pH 6.5, 37°C, mutant enzyme K271R/N273D); 0.747 mM for NADPH (mutant K271R/N273, pH 6.5, 37°C); 24.56 mM for D-xylose (pH 6.5, 37°C, cosubstrate: NADPH, wild-type enzyme); 24.6 mM for D-xylose (wild-type, cosubstrate NADPH, pH 6.5, 37°C); 76.06 mM for D-xylose (pH 6.5, 37°C, cosubstrate: NADH, mutant enzyme K271R/N273D); 76.1 mM for D-xylose (mutant K271R/N273, cosubstrate NADH, pH 6.5, 37°C); 76.5 mM for D-xylose (pH 6.5, 37°C, cosubstrate: NADPH, mutant enzyme K271R/N273D); 76.5 mM for D-xylose (mutant K271R/N273, cosubstrate NADPH, pH 6.5, 37°C); 89.4 mM for D-xylose (pH 6.5, 37°C, cosubstrate: NADH, wild-type enzyme); 89.4 mM for D-xylose (wild-type, cosubstrate NADH, pH 6.5, 37°C)
kcat: 15750 s-1 for D-xylose (pH 6.5, 37°C, cosubstrate: NADH, wild-type enzyme); 15750 s-1 for NADH (wild-type, pH 6.5, 37°C); 25110 s-1 for D-xylose (pH 6.5, 37°C, cosubstrate: NADH, mutant enzyme K271R/N273D); 25110 s-1 for NADH (mutant K271R/N273, pH 6.5, 37°C); 100900 s-1 for D-xylose (pH 6.5, 37°C, cosubstrate: NADPH, mutant enzyme K271R/N273D); 100900 s-1 for NADPH (mutant K271R/N273, pH 6.5, 37°C); 324000 s-1 for D-xylose (pH 6.5, 37°C, cosubstrate: NADPH, wild-type enzyme); 324000 s-1 for NADPH (wild-type, pH 6.5, 37°C)
kcat/KM: 59920 mM-1 s-1 for NADH (pH 6.5, 37°C, wild-type enzyme); 59920 mM-1 s-1 for NADH (wild-type, pH 6.5, 37°C); 83750 mM-1 s-1 for NADH (pH 6.5, 37°C, mutant enzyme K271R/N273D); 83750 mM-1 s-1 for NADH (mutant K271R/N273, pH 6.5, 37°C); 135500 mM-1 s-1 for NADPH (pH 6.5, 37°C, mutant enzyme K271R/N273D); 135500 mM-1 s-1 for NADPH (mutant K271R/N273, pH 6.5, 37°C); 1466000 mM-1 s-1 for NADPH (pH 6.5, 37°C, wild-type enzyme); 1466000 mM-1 s-1 for NADPH (wild-type, pH 6.5, 37°C)
Variants: K271R/N273D (in the double mutant, affinity for NADPH decreases 3.1fold, while affinity for NADH remains relatively unchanged in comparison with the wild-type enzyme. The turnover number increases 1.6fold for the double mutant with NADH and decreases 3.2fold with NADPH relative to the wild-type enzyme. As a consequence, the catalytic efficiency of the double mutant (kcat/Km) increases 1.4fold with NADH and decreases 10.8fold with NADPH relative to the wild-type enzyme. Using the specificity constant (kcat/Km (NADH)/kcat/Km(NADPH)) the coenzyme preference for NADH is improved 16fold in the TeXR K271R/N273D double-mutant enzyme); K271R/N273D (catalytic efficiency of the double mutant increases 1.4fold with NADH and decreases 10.8fold with NADPH relative to the wild-type enzyme)
Subunits: x * 40000, wild-type and double-mutant (K271R/N273D) histidine-tagged protein, SDS-PAGE; x * 36000, calculated, x * 40000, SDS-PAGE
Molecular weight: 36000 Da (x * 36000, calculated, x * 40000, SDS-PAGE); 40000 Da (x * 40000, wild-type and double-mutant (K271R/N273D) histidine-tagged protein, SDS-PAGE); 40000 Da (x * 36000, calculated, x * 40000, SDS-PAGE)
pH optimum: 6.5; 6.5 (wild-type and double-mutant (K271R/N273D) protein)
pH range: 5-8; 5-8 (active from pH 5 to pH 8, wild-type and double-mutant (K271R/N273D) protein)
Temperature optimum: 37 °C; 37 °C (wild-type and double-mutant (K271R/N273D) protein)
Temperature range: 30-60 °C (active from 30°C to 60°C, wild-type and double-mutant (K271R/N273D) protein)
Thermal stability: 60 °C (retained 28% of activity at 60°C)
Cloning: expression in Escherichia coli; expression of histidine-tagged wild type Texr and mutant Texr K271R/N273D in Escherichia coli BL21-Star DE3
Purification: recombinant protein

Gurpilhares, D.B.; Hasmann, F.A.; Pessoa, A.; Roberto, I.C. The behavior of key enzymes of xylose metabolism on the xylitol production by Candida guilliermondii grown in hemicellulosic hydrolysate (2009), J. Ind. Microbiol. Biotechnol., 36, 87-93.
Organisms: Meyerozyma guilliermondii
Natural substrates and products: D-xylose + NAD(P)H + H+ -> xylitol + NAD(P)+ (xylose reductase, using either NADH or NADPH, reduces D-xylose to xylitol, subsequently xylitol is oxidized to D-xylulose by a NAD+-linked xylulose dehydrogenase, EC 1.1.1.9)
Substrates and products: D-xylose + NAD(P)H + H+ -> xylitol + NAD(P)+
Cofactors: NADPH
Function: metabolism (key enzymes for xylitol production in yeasts are xylose reductase and xylitol dehydrogenase, EC 1.1.1.9, overview)
Source tissue: the organism grows on rice straw hemicellulosic hydrolysate, as the only source of nutrient, optimization of culture conditions for production of xylitol from D-xylose, xylitol dehydrogenase remains constant, whereas the level of xylose reductase decreases when the initial xylose concentration is increased from 30 to 70 g/l, development of enzyme activities, overview
pH optimum: 7.2 (assay at)
Temperature optimum: 30 °C (assay at)

Zhang, F.; Qiao, D.; Xu, H.; Liao, C.; Li, S.; Cao, Y. Cloning, expression, and characterization of xylose reductase with higher activity from Candida tropicalis (2009), J. Microbiol., 47, 351-357.
Organisms: Candida tropicalis, Candida tropicalis SCTCC 300249
Natural substrates and products: D-xylose + NADH + H+ -> xylitol + NAD+ [Candida tropicalis, Candida tropicalis SCTCC 300249]; D-xylose + NADPH + H+ -> xylitol + NADP+ (key enzyme in xylose metabolism) [Candida tropicalis, Candida tropicalis SCTCC 300249]
Substrates and products: D-arabinose + NADPH + H+ -> ? (about 60% of the activity compared to D-xylose) [Candida tropicalis, Candida tropicalis SCTCC 300249]; D-galactose + NADPH + H+ -> ? (about 70% of the activity compared to D-xylose) [Candida tropicalis]; D-glucose + NADPH + H+ -> ? (about 15% of the activity compared to D-xylose) [Candida tropicalis]; D-ribose + NADPH + H+ -> ? (about 90% of the activity compared to D-xylose) [Candida tropicalis]; D-xylose + NADH + H+ -> xylitol + NAD+ (dual coenzyme specificity, Km for NADPH: 0.0455 mM, Km for NADH: 0.162 mM) [Candida tropicalis, Candida tropicalis SCTCC 300249]; D-xylose + NADPH + H+ -> xylitol + NADP+ (dual coenzyme specificity, Km for NADPH: 0.0455 mM, Km for NADH: 0.162 mM) [Candida tropicalis, Candida tropicalis SCTCC 300249]
Cofactors: NADH (dual coenzyme specificity, Km for NADPH: 0.0455 mM, Km for NADH: 0.162 mM) [Candida tropicalis]; NADPH (dual coenzyme specificity, Km for NADPH: 0.0455 mM, Km for NADH: 0.162 mM) [Candida tropicalis]
Metals and ions: no increase in activity in presence of 1 mM NaCl and 1 mM MgSO4 [Candida tropicalis]
Activators (+): bovine serum albumin (1 mg/ml, 20% increase of activity) [Candida tropicalis]; DTT (1 mM, 27% increase of activity) [Candida tropicalis]
KM: 0.0455 mM for NADPH (pH 5.5, 45°C) [Candida tropicalis]; 0.1619 mM for NADH (pH 5.5, 45°C) [Candida tropicalis]; 31.5 mM for D-xylose (pH 5.5, 45°C) [Candida tropicalis]
kcat: 240 s-1 for D-xylose [Candida tropicalis]
kcat/KM: 27430 mM-1 s-1 for D-xylose (pH 5.5, 45°C) [Candida tropicalis]
Specific activity: 251.5 µmol/min/mg (cofactor: NADPH) [Candida tropicalis]
Subunits: x * 37100, SDS-PAGE [Candida tropicalis]
Molecular weight: 37100 Da (x * 37100, SDS-PAGE) [Candida tropicalis]
pH optimum: 5.5 [Candida tropicalis]
pH range: 4-6.5 (pH 4.0: about 55% of maximal activity, pH 6.5: about 60% of maximal activity) [Candida tropicalis]
Temperature optimum: 45 °C [Candida tropicalis]
Temperature range: 30-60 °C (30°C: about 70% of maximal activity, 60°C: about 45% of maximal activity) [Candida tropicalis]
Thermal stability: 60 °C (1 h, 80% loss of activity, half-life is around 15 min) [Candida tropicalis]
Cloning: expressed in Escherichia coli BL21 (DE3), subloned into the pYES2 vector and transformed into Saccharomyces cerevisiae W303-1A [Candida tropicalis]
Purification: recombinant enzyme [Candida tropicalis]

Liang, L.; Zhang, J.; Lin, Z. Altering coenzyme specificity of Pichia stipitis xylose reductase by the semi-rational approach CASTing (2007), Microb. Cell Fact., 6, 36.
Organisms: Scheffersomyces stipitis
Natural substrates and products: D-xylose + NADPH + H+ -> xylitol + NADP+ (xylose reductase is one of the key enzymes for xylose fermentation)
Substrates and products: D-xylose + NADH + H+ -> xylitol + NAD+ (wild-type enzyme prefers NADPH over NADH); D-xylose + NADPH + H+ -> xylitol + NADP+ (wild-type enzyme prefers NADPH over NADH)
Cofactors: NADH (wild-type enzyme prefers NADPH over NADH. Mutant enzyme K270S/N272P/S271G/R276F shows a 25fold preference toward NADH over NADPH by a factor of about 13fold, or an improvement of about 42fold, as measured by the ratio of the specificity constant kcat/Km coenzyme); NADPH (wild-type enzyme prefers NADPH over NADH. Mutant enzyme K270S/N272P/S271G/R276F shows a 25fold preference toward NADH over NADPH by a factor of about 13fold, or an improvement of about 42fold, as measured by the ratio of the specificity constant kcat/Km coenzyme)
KM: 0.0062 mM for NADPH (pH 6.0, wild-type enzyme, wild-type enzyme); 0.0106 mM for NADH (pH 6.0, wild-type enzyme, wild-type enzyme); 0.147 mM for NADH (pH 6.0, mutant enzyme K270S/N272P/S271G/R276F); 0.427 mM for NADPH (pH 6.0, mutant enzyme K270S/N272P/S271G/R276F); 82 mM for D-xylose (pH 6.0, cofactor: NADPH, wild-type enzyme); 90 mM for D-xylose (pH 6.0, cofactor: NADH, wild-type enzyme); 168 mM for D-xylose (pH 6.0, cofactor: NADPH, mutant enzyme K270S/N272P/S271G/R276F); 291 mM for D-xylose (pH 6.0, cofactor: NADH, mutant enzyme K270S/N272P/S271G/R276F)
kcat: 2.6 s-1 for D-xylose (pH 6.0, cofactor: NADPH, mutant enzyme K270S/N272P/S271G/R276F); 2.6 s-1 for NADPH (pH 6.0, mutant enzyme K270S/N272P/S271G/R276F); 12 s-1 for D-xylose (pH 6.0, cofactor: NADH, mutant enzyme K270S/N272P/S271G/R276F); 12 s-1 for NADH (pH 6.0, mutant enzyme K270S/N272P/S271G/R276F); 15.4 s-1 for D-xylose (pH 6.0, cofactor: NADH, wild-type enzyme); 15.4 s-1 for NADH (pH 6.0, wild-type enzyme, wild-type enzyme); 27.5 s-1 for D-xylose (pH 6.0, cofactor: NADPH, wild-type enzyme); 27.5 s-1 for NADPH (pH 6.0, wild-type enzyme, wild-type enzyme)
kcat/KM: 6.2 mM-1 s-1 for D-xylose (pH 6.0, cofactor: NADPH, mutant enzyme K270S/N272P/S271G/R276F); 6.2 mM-1 s-1 for NADPH (pH 6.0, mutant enzyme K270S/N272P/S271G/R276F); 81.7 mM-1 s-1 for D-xylose (pH 6.0, cofactor: NADH, mutant enzyme K270S/N272P/S271G/R276F); 81.7 mM-1 s-1 for NADH (pH 6.0, mutant enzyme K270S/N272P/S271G/R276F); 1460 mM-1 s-1 for D-xylose (pH 6.0, cofactor: NADH, wild-type enzyme); 1460 mM-1 s-1 for NADH (pH 6.0, wild-type enzyme, wild-type enzyme); 4648 mM-1 s-1 for D-xylose (pH 6.0, cofactor: NADPH, wild-type enzyme); 4648 mM-1 s-1 for NADPH (pH 6.0, wild-type enzyme, wild-type enzyme)
Variants: K270S/N272P/S271G/R276F (the mutant shows a 25fold preference toward NADH over NADPH by a factor of about 13fold, or an improvement of about 42fold, as measured by the ratio of the specificity constant kcat/Km coenzyme. Compared with the wild-type, the kcat(NADH) is slightly lower, while the kcat(NADPH) decreases by a factor of about 10)
Cloning: expression of His-tagged enzyme in Escherichia coli
Application: synthesis (D-xylose is the second most abundant renewable sugar in nature, and its fermentation to ethanol has great economical potential. Unfortunately, Saccharomyces cerevisiae, which has been optimized for ethanol production, cannot utilize xylose efficiently, while D-xylulose, an isomerization product of D-xylose, can be assimilated. A major strategy for constructing xylose-fermenting Saccharomyces cerevisiae is to introduce genes involved in xylose metabolism from other organisms. Xylose reductase and xylitol dehydrogenase (EC 1.1.1.9) from the xylose-fermenting yeast Pichia stipitis are cloned into Saccharomyces cerevisiae to allow xylose fermentation to ethanol. In this case, xylose is converted into xylulose by the sequential actions of two oxidoreductases. First, Pichia stipitis xylose reductase catalyses the reduction of xylose into xylitol with NAD(P)H as co-substrate. Xylitol is then oxidized by PsXDH (Pichia stipitis xylitol dehydrogenase) which uses NAD+ exclusively as co-substrate to yield xylulose. The different coenzyme specificity of the two enzymes xylose reductase and xylitol dehydrogenase, however, creates an intracellular redox imbalance, which results in low ethanol yields and considerable xylitol by-product formation. A mutant is constructed that shows an altered active site that is more unfavorable for NADPH than NADH in terms of both Km and kcat. There are potentials for application of the mutant (K270S/N272P/S271G/R276F) in constructing a more balanced xylose reductase/xylitol dehydrogenase pathway in recombinant xylose-fermenting Saccharomyces cerevisiae strains)

Enzyme: EC 1.1.1.307: D-xylose reductase [NAD(P)H].
Class: Oxidoreductases > Acting on the CH-OH group of donors > With NAD+ or NADP+ as acceptor
Synonyms: AKR2B5, ALR2, CTHT_0056950, CtXR, dsXR, dual specific xylose reductase, KmXYL1, NAD(P)H-dependent D-xylose reductase, NAD(P)H-dependent D-xylose reductase-like protein, NAD(P)H-dependent XR, NAD(P)H-dependent xylose reductase, NAD(P)H-linked xylose reductase, NADH/NADPH-xylose reductase, NADP-dependent xylose reductase, PsXR, PsXYL1, SaXYL1, SpXYL1.1, SsXR, Texr, XR, XYL1, xylose reductase, XylR, XyrA
BRENDA pathways: degradation of sugar acids; lipid metabolism
KEGG pathways: Fructose and mannose metabolism; Galactose metabolism; Glycerolipid metabolism; Pentose and glucuronate interconversions
MetaCyc pathways: D-galactose degradation IV; D-galacturonate degradation IV; D-xylose degradation II; L-arabinose degradation II; cytidine-5'-diphosphate-glycerol biosynthesis; erythritol biosynthesis II
Sasaki 2009, Names used: CtXR
Verduyn 1985, Names used: NAD(P)H-dependent xylose reductase
Häcker 1999, Protein: XYL1 (O74237) [Yamadazyma tenuis, Yamadazyma tenuis CBS 4435]
Häcker 1999, Names used: XylR [Yamadazyma tenuis]
Fernandes 2009, Protein: C5J3R6
Fernandes 2009, Names used: Texr
Gurpilhares 2009, Protein: FTI 20037, ATCC 201935
Gurpilhares 2009, Names used: xylose reductase
Zhang 2009, Protein: A9QVV8 (SCTCC 300249) [Candida tropicalis, Candida tropicalis SCTCC 300249]
Liang 2007, Names used: PsXR